An enzyme

## Reaction
- (1) cytidine + H2O = uridine + NH3
- (2) 2'-deoxycytidine + H2O = 2'-deoxyuridine + NH3

## Reactions in KEGG
- 5'-Deoxy-5-fluorocytidine + H2O <=> 5'-Deoxy-5-fluorouridine + Ammonia (R08221)
- Cytidine + H2O <=> Uridine + Ammonia (R01878)
- Deoxycytidine + H2O <=> Deoxyuridine + Ammonia (R02485)

## Substrates
- cytidine; H2O; 2'-deoxycytidine

## Products
- uridine; NH3; 2'-deoxyuridine

## Pathways
- Pyrimidine metabolism (map00240)
- Drug metabolism - other enzymes (map00983)
- Metabolic pathways (map01100)

This enzyme is cytidine deaminase.
EC 3.5.4.5
Class: Hydrolases > Acting on carbon-nitrogen bonds, other than peptide bonds > In cyclic amidines
Systematic name: cytidine/2'-deoxycytidine aminohydrolase
Also called: cytosine nucleoside deaminase; (deoxy)cytidine deaminase; cdd (gene name); CDA (gene name)

## Comment
- Contains zinc. Catalyses the deamination of cytidine and 2'-deoxycytidine with similar efficiencies. The enzyme, which is widely distributed among organisms, is involved in salvage of both exogenous and endogenous cytidine and 2'-deoxycytidine for UMP synthesis.

## Orthologs
- cytidine deaminase (cdd, CDA, K01489): human CDA; budding yeast CDD1; Arabidopsis CDA1, AT4G29570, AT4G29600, AT4G29610, AT4G29620, AT4G29630, AT4G29640; E. coli cdd
- cytidine deaminase (CDADC1, K28865): human CDADC1

## History
- EC 3.5.4.5 created 1961, modified 2013

## References
- ROBERTS DW. The wheat leaf phosphatases.  II.  Pathways of hydrolysis of some nucleotides at pH 5.5. J Biol Chem 222:259-70 (1956) PMID:13366999
- WANG TP et al. Enzymatic deamination of cytosine nucleosides. J Biol Chem 184:17-28 (1950) PMID:15421968
- Song BH and Neuhard J. Chromosomal location, cloning and nucleotide sequence of the Bacillus subtilis cdd gene encoding cytidine/deoxycytidine deaminase. Mol Gen Genet 216:462-8 (1989) PMID:2526291
- Laliberte J and Momparler RL. Human cytidine deaminase: purification of enzyme, cloning, and expression of its  complementary DNA. Cancer Res 54:5401-7 (1994) PMID:7923172
- Vincenzetti S et al. Cloning, expression, and purification of cytidine deaminase from Arabidopsis thaliana. Protein Expr Purif 15:8-15 (1999) PMID:10024464
